Organism: Homo sapiens

Regulation collected from pathway and interaction resources:
- CREB1 (Cyclic AMP-responsive element-binding protein 1) activates [this gene product] [SPIKE; PMID 20864035]
- AR (Androgen receptor) regulates transcription of [this gene product] [HTRIdb; PMID 20610535]
- FOXP3 (Forkhead box protein P3) regulates transcription of [this gene product] [HTRIdb; PMID 20554955]

Intercellular roles and location: intracellular

Target: CAMKMT
Identifier: Q7Z624
Protein name: Calmodulin-lysine N-methyltransferase